# Adrb1-Adrb2 complex
Organism: Mus musculus
Source: CORUM 5.0

Subunits:
1. Adrb1
2. Adrb2